Causal activity model. Organism: Homo sapiens.

1. protein-RNA adaptor activity, enabled by ZNF598 [direct assay: PMID 32726578]
   input: GIGYF2 [PMID 32726578]
   part of: negative regulation of translational initiation (part of rescue of stalled cytosolic ribosome) [PMID 28065601]
   directly positively regulates (+) step 2 (GIGYF2 molecular adaptor activity) [direct assay: PMID 32726578]
2. molecular adaptor activity, enabled by GIGYF2 [direct assay: PMID 32726578]
   input: EIF4E2 [PMID 32726578]
   part of: negative regulation of translational initiation (part of rescue of stalled cytosolic ribosome) [PMID 32726578]
   directly positively regulates (+) step 3 (EIF4E2 RNA 7-methylguanosine cap binding) [direct assay: PMID 32726578]
3. RNA 7-methylguanosine cap binding, enabled by EIF4E2 [biological aspect of ancestor: GO_REF:0000033]
   part of: negative regulation of translational initiation (part of rescue of stalled cytosolic ribosome) [PMID 32726578]

Gene products: EIF4E2, GIGYF2, ZNF598

Model: Inhibition of translation initiation of defective mRNAs by GIGYF2 and EIF4E2 to assist ribosome-associated quality control. (Human)